Compound: Bruceine B
KEGG compound C08751

## Properties
- Formula: C23H28O11
- Exact mass: 480.1632
- Mol weight: 480.46

## Classification
- Phytochemical compounds > Terpenoids > Triterpenoids (C30) > Dammarenes

## Cross-references
- CAS: 25514-29-8
- PubChem: 10944
- KNApSAcK: C00003701
- NIKKAJI: J20.266E
